Amlitelimab (USAN/INN)
KEGG drug D12550

[Properties]
* Formula: C6648H9976N1728O2046S48
* Exact mass: 148287.6291
* Mol weight: 148379.89
* Type: Peptide Monoclonal antibody
* Sequence: (Heavy chain) EVQLVESGGG LVQPGGSLRL SCAASGFTFS NYAMNWVRQA PGKGLEWVST ISGSGGATRY ADSVKGRFTI SRDNSRNTVY LQMNSLRVED TAVFYCTKDR LIMATVRGPY YYGMDVWGQG TTVTVSSAST KGPSVFPLAP CSRSTSESTA ALGCLVKDYF PEPVTVSWNS GALTSGVHTF PAVLQSSGLY SLSSVVTVPS SSLGTKTYTC NVDHKPSNTK VDKRVESKYG PPCPPCPAPE FEGGPSVFLF PPKPKDTLMI SRTPEVTCVV VDVSQEDPEV QFNWYVDGVE VHNAKTKPRE EQFNSTYRVV SVLTVLHQDW LNGKEYKCKV SNKGLPSSIE KTISKAKGQP REPQVYTLPP SQEEMTKNQV SLTCLVKGFY PSDIAVEWES NGQPENNYKT TPPVLDSDGS FFLYSRLTVD KSRWQEGNVF SCSVMHEALH NHYTQKSLSL SLGK (Light chain) DIQMTQSPSS LSASVGDRVT ITCRASQSIS SYLNWYQQKP GKAPNLLIYA ASSLQSGVPS RFSGSGSETD FTLTISSLQP EDFATYYCQQ SHSVSFTFGP GTKVDIKRTV AAPSVFIFPP SDEQLKSGTA SVVCLLNNFY PREAKVQWKV DNALQSGNSQ ESVTEQDSKD STYSLSSTLT LSKADYEKHK VYACEVTHQG LSSPVTKSFN RGEC (Disulfide bridge: H22-H96, H154-H210, H141-L214, H233-H'233, H236-H'236, H268-H328, H374-H432, H'22-H'96, H'154-H'210, H'141-L'214, H'268-H'328, H'374-H'432, L23-L88, L134-L194, L'23-L'88, L'134-L'194)

[Efficacy]
* Immunomodulator

[Targets]
* TNFSF4 (CD252, OX40L)

[Pathways of the targets]
* Cytokine-cytokine receptor interaction (hsa04060)

[Classification]
* Target-based classification of drugs > Signaling molecules and receptors > Cytokines > Tumor necrosis factors > TNFSF4 (CD252, OX40L)

[Comment]
* Treatment of immune mediated diseases

[Cross-references]
* CAS: 2378692-15-8
* PubChem: 497620963
